# SORBS1
Organism: Homo sapiens
Identifier: Q9BX66
Protein name: Sorbin and SH3 domain-containing protein 1

Regulation collected from pathway and interaction resources:
ABL1 (Tyrosine-protein kinase ABL1) activates SORBS1 [Adhesome, BioGRID, HINT, HPRD, PhosphoPoint, SIGNOR, SPIKE, Wang, iPTMnet; PMID 11374898, 18768933, 19891780, 20841568, 17145710]
INSR (Insulin receptor) activates SORBS1 [Adhesome, HPRD, PhosphoPoint, SPIKE, Wang; PMID 11374898, 9447983, 17145710]
PTK2 (Focal adhesion kinase 1) acts on SORBS1 [Adhesome, HPRD, PhosphoPoint, Wang; PMID 19116150, 9461600]
SRC (Proto-oncogene tyrosine-protein kinase Src) activates SORBS1 [Adhesome, SPIKE; PMID 19891780, 20841568]
PPARG (Peroxisome proliferator-activated receptor gamma) activates SORBS1 [SPIKE, Wang; PMID 10734046]
Signalling regulators without a cited paper, each activates SORBS1: INS, IRS1, MYH11, RXRA, RXRB, RXRG [Wang]
AR (Androgen receptor) regulates transcription of SORBS1 [HTRIdb; PMID 20610535]
Transcription factors without a cited paper, each regulates transcription of SORBS1: PPARG [ARACNe-GTEx, KEGG, ReMap, DoRothEA confidence B]; RXRA [JASPAR, KEGG, ReMap, DoRothEA confidence B]; RXRB [JASPAR, KEGG, DoRothEA confidence C]; RXRG [HOCOMOCO, JASPAR, KEGG, DoRothEA confidence C]
hsa-miR-503 targets the mRNA of SORBS1 [miRTarBase; PMID 34746123]
Binding partners, no direction known: ADAM15 [DOMINO, HPRD, SPIKE; PMID 16374509]; AFDN [HPRD, KEGG, Wang; PMID 10085297, 10583506]; ATXN7 [IntAct, Lit-BM-17; PMID 23892081]; DNM2 [Adhesome, SPIKE; PMID 19116150]; FLOT1 [BioGRID, HINT, HPRD, KEGG, Lit-BM-17, Wang; PMID 11481476, 15939299, 11001060, 15128873, 17548467]; INPPL1 [Adhesome, HPRD, Lit-BM-17, SPIKE, Wang; PMID 12504111]; INSM1 [HPRD, SPIKE; PMID 12079283]; MAP4K3 [SPIKE; PMID 20936779]; NCK2 [Adhesome, Wang; PMID 11557983]; PAK2 [DOMINO, HPRD, Lit-BM-17, SPIKE; PMID 16374509]; PXN [Adhesome, HINT, HPRD, Wang; PMID 17082770, 17462669]; SEMA6A [HPRD, SPIKE; PMID 12421765]; SH2B2 [HPRD, Wang; PMID 11997497]; SOS1 [Adhesome, Wang; PMID 17548467, 9894838]

Intercellular roles and location: adherens junction, intracellular, intracellular intercellular related, plasma membrane, secreted